iPC815: Cell Envelope Biosynthesis
Organism: Yersinia pestis CO92
99 reactions and 36 genes.

1. Glutamine-fructose-6-phosphate transaminase, EC 2.6.1.16
   D-Fructose 6-phosphate + L-Glutamine -> D-Glucosamine 6-phosphate + L-Glutamate  (cytosol)
   Genes: glmS

2. Phosphoglucosamine mutase, EC 5.4.2.10
   D-Glucosamine 1-phosphate <-> D-Glucosamine 6-phosphate  (cytosol)
   Genes: glmM

3. Glutamate racemase, EC 5.1.1.3
   D-Glutamate <-> L-Glutamate  (cytosol)
   Genes: murI

4. DTDP-4-amino-4,6-dideoxy-D-glucose transaminase, EC 2.6.1.59
   DTDP-4-dehydro-6-deoxy-D-glucose + L-Glutamate -> 2-Oxoglutarate + DTDP-4-amino-4,6-dideoxy-D-galactose  (cytosol)
   Genes: rffA

5. 3-oxoacyl-[acyl-carrier-protein] reductase (n-C4:0), EC 1.1.1.100
   Acetoacetyl-ACP + H+ + Nicotinamide adenine dinucleotide phosphate - reduced <-> (3R)-3-Hydroxyacyl-[acyl-carrier protein] + Nicotinamide adenine dinucleotide phosphate  (cytosol)
   Genes: fabG

6. 3-hydroxyacyl-[acyl-carrier-protein] dehydratase (n-C4:0), EC 4.2.1.58
   (3R)-3-Hydroxyacyl-[acyl-carrier protein] -> But-2-enoyl-[acyl-carrier protein] + H2O  (cytosol)
   Genes: fabA or fabZ

7. 3-oxoacyl-[acyl-carrier-protein] synthase (n-C14:1), EC 2.3.1.41
   Cis-dodec-5-enoyl-[acyl-carrier protein] (n-C12:1) + H+ + Malonyl-[acyl-carrier protein] -> 3-oxo-cis-myristol-7-eoyl-[acyl-carrier protein] + Acyl carrier protein + CO2  (cytosol)
   Genes: fabB

8. 3-oxoacyl-[acyl-carrier-protein] reductase (n-C14:1), EC 1.1.1.100
   3-oxo-cis-myristol-7-eoyl-[acyl-carrier protein] + H+ + Nicotinamide adenine dinucleotide phosphate - reduced -> (R)-3-hydroxy-cis-myristol-7-eoyl-[acyl-carrier protein] + Nicotinamide adenine dinucleotide phosphate  (cytosol)
   Genes: fabG

9. 3-hydroxyacyl-[acyl-carrier-protein] dehydratase (n-C14:1), EC 4.2.1.61
   (R)-3-hydroxy-cis-myristol-7-eoyl-[acyl-carrier protein] -> H2O + Trans-3-cis-7-myristoleoyl-[acyl-carrier protein]  (cytosol)
   Genes: fabA or fabZ

10. Acyl-[acyl-carrier-protein] synthetase (n-C14:0), EC 6.2.1.20
   Acyl carrier protein + ATP + Tetradecanoate (n-C14:0) -> AMP + Myristoyl-ACP (n-C14:0ACP) + Diphosphate  (cytosol)
   Genes: aas and acpP

11. 3-oxoacyl-[acyl-carrier-protein] synthase (n-C16:0), EC 2.3.1.86
   H+ + Malonyl-[acyl-carrier protein] + Myristoyl-ACP (n-C14:0ACP) -> 3-Oxohexadecanoyl-[acyl-carrier protein] + Acyl carrier protein + CO2  (cytosol)
   Genes: fabB or fabF

12. 3-oxoacyl-[acyl-carrier-protein] reductase (n-C16:0), EC 2.3.1.86, 2.3.1.-, 2.3.1.85, 1.1.1.100
   3-Oxohexadecanoyl-[acyl-carrier protein] + H+ + Nicotinamide adenine dinucleotide phosphate - reduced <-> R-3-hydroxypalmitoyl-[acyl-carrier protein] + Nicotinamide adenine dinucleotide phosphate  (cytosol)
   Genes: fabG

13. 3-hydroxyacyl-[acyl-carrier-protein] dehydratase (n-C16:0), EC 2.3.1.85, 2.3.1.86, 4.2.1.61, 4.2.1.59, 2.3.1.-
   R-3-hydroxypalmitoyl-[acyl-carrier protein] -> H2O + Trans-Hexadec-2-enoyl-[acyl-carrier protein]  (cytosol)
   Genes: fabA or fabZ

14. Acyl-[acyl-carrier-protein] synthetase  (n-C14:1), EC 6.2.1.20
   Acyl carrier protein + ATP + Tetradecenoate (n-C14:1) -> AMP + Diphosphate + Cis-tetradec-7-enoyl-[acyl-carrier protein] (n-C14:1)  (cytosol)
   Genes: aas and acpP

15. 3-oxoacyl-[acyl-carrier-protein] synthase (n-C16:1), EC 2.3.1.41
   H+ + Malonyl-[acyl-carrier protein] + Cis-tetradec-7-enoyl-[acyl-carrier protein] (n-C14:1) -> 3-oxo-cis-palm-9-eoyl-[acyl-carrier protein] + Acyl carrier protein + CO2  (cytosol)
   Genes: fabB

16. 3-oxoacyl-[acyl-carrier-protein] reductase (n-C16:1), EC 1.1.1.100
   3-oxo-cis-palm-9-eoyl-[acyl-carrier protein] + H+ + Nicotinamide adenine dinucleotide phosphate - reduced -> (R)-3-hydroxy-cis-palm-9-eoyl-[acyl-carrier protein] + Nicotinamide adenine dinucleotide phosphate  (cytosol)
   Genes: fabG

17. 3-hydroxyacyl-[acyl-carrier-protein] dehydratase (n-C16:1), EC 4.2.1.61
   (R)-3-hydroxy-cis-palm-9-eoyl-[acyl-carrier protein] -> H2O + Trans-3-cis-9-palmitoleoyl-[acyl-carrier protein]  (cytosol)
   Genes: fabA or fabZ

18. Acyl-[acyl-carrier-protein] synthetase  (n-C16:0), EC 6.2.1.20
   Acyl carrier protein + ATP + Hexadecanoate (n-C16:0) -> AMP + Palmitoyl-ACP (n-C16:0ACP) + Diphosphate  (cytosol)
   Genes: aas and acpP

19. 3-oxoacyl-[acyl-carrier-protein] synthase (n-C18:0), EC 2.3.1.41
   H+ + Malonyl-[acyl-carrier protein] + Palmitoyl-ACP (n-C16:0ACP) -> 3-Oxooctadecanoyl-[acyl-carrier protein] + Acyl carrier protein + CO2  (cytosol)
   Genes: fabF or fabB

20. 3-oxoacyl-[acyl-carrier-protein] reductase (n-C18:0), EC 1.1.1.100
   3-Oxooctadecanoyl-[acyl-carrier protein] + H+ + Nicotinamide adenine dinucleotide phosphate - reduced <-> (R)-3-Hydroxyoctadecanoyl-[acyl-carrier protein] + Nicotinamide adenine dinucleotide phosphate  (cytosol)
   Genes: fabG

21. 3-hydroxyacyl-[acyl-carrier-protein] dehydratase (n-C18:0), EC 4.2.1.61, 4.2.1.-, 2.3.1.-
   (R)-3-Hydroxyoctadecanoyl-[acyl-carrier protein] -> H2O + Trans-octadec-2-enoyl-[acyl-carrier protein]  (cytosol)
   Genes: fabA or fabZ

22. Acyl-[acyl-carrier-protein] synthetase  (n-C16:1)
   Acyl carrier protein + ATP + Hexadecenoate (n-C16:1) -> AMP + Cis-hexadec-9-enoyl-[acyl-carrier protein] (n-C16:1) + Diphosphate  (cytosol)
   Genes: aas and acpP

23. 3-oxoacyl-[acyl-carrier-protein] synthase (n-C18:1), EC 2.3.1.179
   H+ + Cis-hexadec-9-enoyl-[acyl-carrier protein] (n-C16:1) + Malonyl-[acyl-carrier protein] -> 3-oxo-cis-vacc-11-enoyl-[acyl-carrier protein] + Acyl carrier protein + CO2  (cytosol)
   Genes: fabF

24. 3-oxoacyl-[acyl-carrier-protein] reductase (n-C18:1), EC 1.1.1.100
   3-oxo-cis-vacc-11-enoyl-[acyl-carrier protein] + H+ + Nicotinamide adenine dinucleotide phosphate - reduced -> (R)-3-hydroxy-cis-vacc-11-enoyl-[acyl-carrier protein] + Nicotinamide adenine dinucleotide phosphate  (cytosol)
   Genes: fabG

25. 3-hydroxyacyl-[acyl-carrier-protein] dehydratase (n-C18:1), EC 4.2.1.61
   (R)-3-hydroxy-cis-vacc-11-enoyl-[acyl-carrier protein] -> H2O + Trans-3-cis-11-vacceoyl-[acyl-carrier protein]  (cytosol)
   Genes: fabZ or fabA

26. Acyl-[acyl-carrier-protein] synthetase  (n-C18:1)
   Acyl carrier protein + ATP + Octadecenoate (n-C18:1) -> AMP + Cis-octadec-11-enoyl-[acyl-carrier protein] (n-C18:1) + Diphosphate  (cytosol)
   Genes: aas and acpP

27. Acyl-[acyl-carrier-protein] synthetase  (n-C18:0), EC 6.2.1.20
   Acyl carrier protein + ATP + Octadecanoate (n-C18:0) -> AMP + Octadecanoyl-ACP (n-C18:0ACP) + Diphosphate  (cytosol)
   Genes: aas and acpP

28. Acyl-[acyl-carrier-protein] synthetase  (n-C12:0), EC 6.2.1.
   Acyl carrier protein + ATP + Dodecanoate (n-C12:0) -> AMP + Dodecanoyl-ACP (n-C12:0ACP) + Diphosphate  (cytosol)
   Genes: aas and acpP

29. 3-oxoacyl-[acyl-carrier-protein] synthase (n-C14:0), EC 2.3.1.86
   Dodecanoyl-ACP (n-C12:0ACP) + H+ + Malonyl-[acyl-carrier protein] -> 3-Oxotetradecanoyl-[acyl-carrier protein] + Acyl carrier protein + CO2  (cytosol)
   Genes: fabB or fabF

30. 3-oxoacyl-[acyl-carrier-protein] reductase (n-C14:0), EC 2.3.1.86, 2.3.1.-, 2.3.1.85, 1.1.1.100
   3-Oxotetradecanoyl-[acyl-carrier protein] + H+ + Nicotinamide adenine dinucleotide phosphate - reduced <-> (R)-3-Hydroxytetradecanoyl-[acyl-carrier protein] + Nicotinamide adenine dinucleotide phosphate  (cytosol)
   Genes: fabG

31. 3-hydroxyacyl-[acyl-carrier-protein] dehydratase (n-C14:0), EC 2.3.1.85, 2.3.1.86, 4.2.1.61, 4.2.1.59, 2.3.1.-
   (R)-3-Hydroxytetradecanoyl-[acyl-carrier protein] -> H2O + Trans-Tetradec-2-enoyl-[acyl-carrier protein]  (cytosol)
   Genes: fabA or fabZ

32. Acyl-[acyl-carrier-protein] synthetase  (n-C10:0), EC 6.2.1.20
   Acyl carrier protein + ATP + Decanoate (n-C10:0) -> AMP + Decanoyl-ACP (n-C10:0ACP) + Diphosphate  (cytosol)
   Genes: aas and acpP

33. 3-oxoacyl-[acyl-carrier-protein] synthase (n-C12:0), EC 2.3.1.86
   Decanoyl-ACP (n-C10:0ACP) + H+ + Malonyl-[acyl-carrier protein] -> 3-Oxododecanoyl-[acyl-carrier protein] + Acyl carrier protein + CO2  (cytosol)
   Genes: fabB or fabF

34. 3-oxoacyl-[acyl-carrier-protein] reductase (n-C12:0), EC 2.3.1.86, 2.3.1.-, 2.3.1.85, 1.1.1.100
   3-Oxododecanoyl-[acyl-carrier protein] + H+ + Nicotinamide adenine dinucleotide phosphate - reduced <-> (R)-3-Hydroxydodecanoyl-[acyl-carrier protein] + Nicotinamide adenine dinucleotide phosphate  (cytosol)
   Genes: fabG

35. 3-hydroxyacyl-[acyl-carrier-protein] dehydratase (n-C12:0), EC 2.3.1.85, 4.2.1.58, 4.2.1.60, 2.3.1.86, 4.2.1.61, 4.2.1.59, 2.3.1.-
   (R)-3-Hydroxydodecanoyl-[acyl-carrier protein] -> H2O + Trans-Dodec-2-enoyl-[acyl-carrier protein]  (cytosol)
   Genes: fabA or fabZ

36. Acyl-[acyl-carrier-protein] synthetase  (n-C8:0), EC 6.2.1.
   Acyl carrier protein + ATP + Octanoate (n-C8:0) -> AMP + Octanoyl-ACP (n-C8:0ACP) + Diphosphate  (cytosol)
   Genes: aas and acpP

37. 3-oxoacyl-[acyl-carrier-protein] synthase (n-C10:0), EC 2.3.1.86
   H+ + Malonyl-[acyl-carrier protein] + Octanoyl-ACP (n-C8:0ACP) -> 3-Oxodecanoyl-[acyl-carrier protein] + Acyl carrier protein + CO2  (cytosol)
   Genes: fabB or fabF

38. 3-oxoacyl-[acyl-carrier-protein] reductase (n-C10:0), EC 2.3.1.86, 2.3.1.-, 2.3.1.85, 1.1.1.100
   3-Oxodecanoyl-[acyl-carrier protein] + H+ + Nicotinamide adenine dinucleotide phosphate - reduced <-> (R)-3-Hydroxydecanoyl-[acyl-carrier protein] + Nicotinamide adenine dinucleotide phosphate  (cytosol)
   Genes: fabG

39. 3-hydroxyacyl-[acyl-carrier-protein] dehydratase (n-C10:0), EC 2.3.1.85, 4.2.1.58, 4.2.1.60, 2.3.1.86, 4.2.1.61, 4.2.1.59, 2.3.1.-
   (R)-3-Hydroxydecanoyl-[acyl-carrier protein] -> H2O + Trans-Dec-2-enoyl-[acyl-carrier protein]  (cytosol)
   Genes: fabA or fabZ

40. Trans-2-decenoyl-ACP isomerase
   Trans-Dec-2-enoyl-[acyl-carrier protein] <-> Cis-dec-3-enoyl-[acyl-carrier protein] (n-C10:1)  (cytosol)
   Genes: fabA

41. 3-oxoacyl-[acyl-carrier-protein] synthase (n-C12:1), EC 2.3.1.41
   Cis-dec-3-enoyl-[acyl-carrier protein] (n-C10:1) + H+ + Malonyl-[acyl-carrier protein] -> 3-oxo-cis-dodec-5-enoyl-[acyl-carrier protein] + Acyl carrier protein + CO2  (cytosol)
   Genes: fabB

42. 3-oxoacyl-[acyl-carrier-protein] reductase (n-C12:1), EC 1.1.1.100
   3-oxo-cis-dodec-5-enoyl-[acyl-carrier protein] + H+ + Nicotinamide adenine dinucleotide phosphate - reduced -> (R)-3-hydroxy-cis-dodec-5-enoyl-[acyl-carrier protein] + Nicotinamide adenine dinucleotide phosphate  (cytosol)
   Genes: fabG

43. 3-hydroxyacyl-[acyl-carrier-protein] dehydratase (n-C12:1), EC 4.2.1.61
   (R)-3-hydroxy-cis-dodec-5-enoyl-[acyl-carrier protein] -> H2O + Trans-3-cis-5-dodecenoyl-[acyl-carrier protein]  (cytosol)
   Genes: fabA or fabZ

44. Fatty-acyl-ACP hydrolase, EC 3.1.2.21
   H2O + Octanoyl-ACP (n-C8:0ACP) -> Acyl carrier protein + H+ + Octanoate (n-C8:0)  (cytosol)
   Genes: YPO_RS16900

45. Fatty-acyl-ACP hydrolase, EC 3.1.2.21
   Decanoyl-ACP (n-C10:0ACP) + H2O -> Acyl carrier protein + Decanoate (n-C10:0) + H+  (cytosol)
   Genes: YPO_RS16900

46. Fatty-acyl-ACP hydrolase, EC 3.1.2.21
   Dodecanoyl-ACP (n-C12:0ACP) + H2O -> Acyl carrier protein + Dodecanoate (n-C12:0) + H+  (cytosol)
   Genes: YPO_RS16900

47. Fatty-acyl-ACP hydrolase, EC 3.1.2.14
   H2O + Cis-hexadec-9-enoyl-[acyl-carrier protein] (n-C16:1) -> Acyl carrier protein + H+ + Hexadecenoate (n-C16:1)  (cytosol)
   Genes: YPO_RS16900

48. Fatty-acyl-ACP hydrolase, EC 3.1.2.14
   H2O + Palmitoyl-ACP (n-C16:0ACP) -> Acyl carrier protein + H+ + Hexadecanoate (n-C16:0)  (cytosol)
   Genes: YPO_RS16900

49. Fatty-acyl-ACP hydrolase, EC 3.1.2.14
   H2O + Cis-tetradec-7-enoyl-[acyl-carrier protein] (n-C14:1) -> Acyl carrier protein + H+ + Tetradecenoate (n-C14:1)  (cytosol)
   Genes: YPO_RS16900

50. Fatty-acyl-ACP hydrolase, EC 3.1.2.14
   H2O + Myristoyl-ACP (n-C14:0ACP) -> Acyl carrier protein + H+ + Tetradecanoate (n-C14:0)  (cytosol)
   Genes: YPO_RS16900

51. 3-oxoacyl-[acyl-carrier-protein] synthase (n-C6:0), EC 2.3.1.86
   Butyryl-ACP (n-C4:0ACP) + H+ + Malonyl-[acyl-carrier protein] -> 3-Oxohexanoyl-[acyl-carrier protein] + Acyl carrier protein + CO2  (cytosol)
   Genes: fabB or fabF

52. 3-oxoacyl-[acyl-carrier-protein] reductase (n-C6:0), EC 2.3.1.86, 2.3.1.-, 2.3.1.85, 1.1.1.100
   3-Oxohexanoyl-[acyl-carrier protein] + H+ + Nicotinamide adenine dinucleotide phosphate - reduced <-> (R)-3-Hydroxyhexanoyl-[acyl-carrier protein] + Nicotinamide adenine dinucleotide phosphate  (cytosol)
   Genes: fabG

53. 3-hydroxyacyl-[acyl-carrier-protein] dehydratase (n-C6:0), EC 2.3.1.85, 4.2.1.58, 2.3.1.86, 4.2.1.59, 2.3.1.-
   (R)-3-Hydroxyhexanoyl-[acyl-carrier protein] -> H2O + Trans-Hex-2-enoyl-[acyl-carrier protein]  (cytosol)
   Genes: fabA or fabZ

54. 3-oxoacyl-[acyl-carrier-protein] synthase (n-C8:0), EC 2.3.1.86
   H+ + Hexanoyl-ACP (n-C6:0ACP) + Malonyl-[acyl-carrier protein] -> 3-Oxooctanoyl-[acyl-carrier protein] + Acyl carrier protein + CO2  (cytosol)
   Genes: fabB or fabF

55. 3-oxoacyl-[acyl-carrier-protein] reductase (n-C8:0), EC 2.3.1.86, 2.3.1.-, 2.3.1.85, 1.1.1.100
   3-Oxooctanoyl-[acyl-carrier protein] + H+ + Nicotinamide adenine dinucleotide phosphate - reduced <-> (R)-3-Hydroxyoctanoyl-[acyl-carrier protein] + Nicotinamide adenine dinucleotide phosphate  (cytosol)
   Genes: fabG

56. 3-hydroxyacyl-[acyl-carrier-protein] dehydratase (n-C8:0), EC 2.3.1.85, 4.2.1.58, 2.3.1.86, 4.2.1.61, 4.2.1.59, 2.3.1.-
   (R)-3-Hydroxyoctanoyl-[acyl-carrier protein] -> H2O + Trans-Oct-2-enoyl-[acyl-carrier protein]  (cytosol)
   Genes: fabA or fabZ

57. D-alanine-D-alanine ligase (reversible), EC 6.3.2.4
   2 D-Alanine + ATP <-> ADP + D-Alanyl-D-alanine + H+ + Phosphate  (cytosol)
   Genes: YPO_RS03775

58. UDP-N-acetylmuramoyl-L-alanyl-D-glutamyl-meso-2,6-diaminopimeloyl-D-alanyl-D-alanine synthetase, EC 6.3.2.10
   D-Alanyl-D-alanine + ATP + UDP-N-acetylmuramoyl-L-alanyl-D-gamma-glutamyl-meso-2,6-diaminopimelate -> ADP + H+ + Phosphate + UDP-N-acetylmuramoyl-L-alanyl-D-glutamyl-meso-2,6-diaminopimeloyl-D-alanyl-D-alanine  (cytosol)
   Genes: murF

59. Phospho-N-acetylmuramoyl-pentapeptide-transferase (meso-2,6-diaminopimelate), EC 2.7.8.13
   Undecaprenyl phosphate + UDP-N-acetylmuramoyl-L-alanyl-D-glutamyl-meso-2,6-diaminopimeloyl-D-alanyl-D-alanine -> Undecaprenyl-diphospho-N-acetylmuramoyl-L-alanyl-D-glutamyl-meso-2,6-diaminopimeloyl-D-alanyl-D-alanine + UMP  (cytosol)
   Genes: mraY

60. UDP-N-acetylglucosamine-N-acetylmuramyl-(pentapeptide)pyrophosphoryl-undecaprenol N-acetylglucosamine transferase, EC 2.4.1.227
   UDP-N-acetyl-D-glucosamine + Undecaprenyl-diphospho-N-acetylmuramoyl-L-alanyl-D-glutamyl-meso-2,6-diaminopimeloyl-D-alanyl-D-alanine -> H+ + Undecaprenyl-diphospho-N-acetylmuramoyl-(N-acetylglucosamine)-L-ala-D-glu-meso-2,6-diaminopimeloyl-D-ala-D-ala + UDP  (cytosol)
   Genes: murG

61. Fatty-acid-CoA ligase (decanoate transport via vectoral Co-A coupling)
   ATP [cytosol] + Coenzyme A [cytosol] + Decanoate (n-C10:0) [periplasm] + H+ [periplasm] -> AMP [cytosol] + Decanoyl-CoA (n-C10:0CoA) [cytosol] + H+ [cytosol] + Diphosphate [cytosol]
   Genes: fadD

62. Fatty-acid-CoA thioesterase (decanoate), EC 3.1.2.2
   Decanoyl-CoA (n-C10:0CoA) + H2O -> Coenzyme A + Decanoate (n-C10:0) + H+  (cytosol)
   Genes: tesB

63. Fatty-acid-CoA ligase (dodecanoate transport via vectoral Co-A coupling)
   ATP [cytosol] + Coenzyme A [cytosol] + Dodecanoate (n-C12:0) [periplasm] + H+ [periplasm] -> AMP [cytosol] + Dodecanoyl-CoA (n-C12:0CoA) [cytosol] + H+ [cytosol] + Diphosphate [cytosol]
   Genes: fadD

64. Fatty-acid-CoA thioesterase (dodecanoate), EC 3.1.2.2
   Dodecanoyl-CoA (n-C12:0CoA) + H2O -> Coenzyme A + Dodecanoate (n-C12:0) + H+  (cytosol)
   Genes: tesB

65. Fatty-acid-CoA ligase (tetradecanoate transport via vectoral Co-A coupling)
   ATP [cytosol] + Coenzyme A [cytosol] + H+ [periplasm] + Tetradecanoate (n-C14:0) [periplasm] -> AMP [cytosol] + H+ [cytosol] + Diphosphate [cytosol] + Tetradecanoyl-CoA (n-C14:0CoA) [cytosol]
   Genes: fadD

66. Fatty-acid-CoA thioesterase (tetradecanoate), EC 3.1.2.2
   H2O + Tetradecanoyl-CoA (n-C14:0CoA) -> Coenzyme A + H+ + Tetradecanoate (n-C14:0)  (cytosol)
   Genes: tesB

67. Fatty-acid-CoA ligase (tetradecenoate transport via vectoral Co-A coupling)
   ATP [cytosol] + Coenzyme A [cytosol] + H+ [periplasm] + Tetradecenoate (n-C14:1) [periplasm] -> AMP [cytosol] + H+ [cytosol] + Diphosphate [cytosol] + Tetradecenoyl-CoA (n-C14:1CoA) [cytosol]
   Genes: fadD

68. Fatty-acid-CoA thioesterase (tetradecenoate)
   H2O + Tetradecenoyl-CoA (n-C14:1CoA) -> Coenzyme A + H+ + Tetradecenoate (n-C14:1)  (cytosol)
   Genes: tesB

69. Fatty-acid-CoA ligase (hexadecanoate transport via vectoral Co-A coupling)
   ATP [cytosol] + Coenzyme A [cytosol] + H+ [periplasm] + Hexadecanoate (n-C16:0) [periplasm] -> AMP [cytosol] + H+ [cytosol] + Palmitoyl-CoA (n-C16:0CoA) [cytosol] + Diphosphate [cytosol]
   Genes: fadD

70. Fatty-acid-CoA thioesterase (hexadecanoate), EC 3.1.2.22, 3.1.2.2
   H2O + Palmitoyl-CoA (n-C16:0CoA) -> Coenzyme A + H+ + Hexadecanoate (n-C16:0)  (cytosol)
   Genes: tesB

71. Fatty-acid-CoA ligase (hexadecenoate transport via vectoral Co-A coupling)
   ATP [cytosol] + Coenzyme A [cytosol] + H+ [periplasm] + Hexadecenoate (n-C16:1) [periplasm] -> AMP [cytosol] + H+ [cytosol] + Hexadecenoyl-CoA (n-C16:1CoA) [cytosol] + Diphosphate [cytosol]
   Genes: fadD

72. Fatty-acid-CoA thioesterase (hexadecenoate)
   H2O + Hexadecenoyl-CoA (n-C16:1CoA) -> Coenzyme A + H+ + Hexadecenoate (n-C16:1)  (cytosol)
   Genes: tesB

73. Fatty-acid-CoA ligase (octadecanoate transport via vectoral Co-A coupling)
   ATP [cytosol] + Coenzyme A [cytosol] + H+ [periplasm] + Octadecanoate (n-C18:0) [periplasm] -> AMP [cytosol] + H+ [cytosol] + Diphosphate [cytosol] + Stearoyl-CoA (n-C18:0CoA) [cytosol]
   Genes: fadD

74. Fatty-acid-CoA thioesterase (octadecanoate), EC 3.1.2.2
   H2O + Stearoyl-CoA (n-C18:0CoA) -> Coenzyme A + H+ + Octadecanoate (n-C18:0)  (cytosol)
   Genes: tesB

75. Fatty-acid-CoA ligase (octadecenoate transport via vectoral Co-A coupling)
   ATP [cytosol] + Coenzyme A [cytosol] + H+ [periplasm] + Octadecenoate (n-C18:1) [periplasm] -> AMP [cytosol] + H+ [cytosol] + Octadecenoyl-CoA (n-C18:1CoA) [cytosol] + Diphosphate [cytosol]
   Genes: fadD

76. Fatty-acid-CoA thioesterase (octadecenoate)
   H2O + Octadecenoyl-CoA (n-C18:1CoA) -> Coenzyme A + H+ + Octadecenoate (n-C18:1)  (cytosol)
   Genes: tesB

77. Fatty-acid-CoA ligase (hexanoate transport via vectoral Co-A coupling)
   ATP [cytosol] + Coenzyme A [cytosol] + H+ [periplasm] + Hexanoate (n-C6:0) [periplasm] -> AMP [cytosol] + H+ [cytosol] + Hexanoyl-CoA (n-C6:0CoA) [cytosol] + Diphosphate [cytosol]
   Genes: fadD

78. Fatty-acid-CoA thioesterase (hexanoate)
   H2O + Hexanoyl-CoA (n-C6:0CoA) -> Coenzyme A + H+ + Hexanoate (n-C6:0)  (cytosol)
   Genes: tesB

79. Fatty-acid-CoA ligase (octanoate transport via vectoral Co-A coupling)
   ATP [cytosol] + Coenzyme A [cytosol] + H+ [periplasm] + Octanoate (n-C8:0) [periplasm] -> AMP [cytosol] + H+ [cytosol] + Octanoyl-CoA (n-C8:0CoA) [cytosol] + Diphosphate [cytosol]
   Genes: fadD

80. Fatty-acid-CoA thioesterase (octanoate)
   H2O + Octanoyl-CoA (n-C8:0CoA) -> Coenzyme A + H+ + Octanoate (n-C8:0)  (cytosol)
   Genes: tesB

81. Glucosamine-1-phosphate N-acetyltransferase, EC 2.3.1.4, 2.3.1.157
   Acetyl-CoA + D-Glucosamine 1-phosphate -> N-Acetyl-D-glucosamine 1-phosphate + Coenzyme A + H+  (cytosol)
   Genes: glmU

82. UDP-N-acetylglucosamine diphosphorylase, EC 2.7.7.23
   N-Acetyl-D-glucosamine 1-phosphate + H+ + UTP -> Diphosphate + UDP-N-acetyl-D-glucosamine  (cytosol)
   Genes: glmU

83. UDP-N-acetylglucosamine:undecaprenylphosphate N-acetylglucosamine -1-phosphate transferase
   UDP-N-acetyl-D-glucosamine + Undecaprenyl phosphate -> UMP + Undecaprenyl diphospho N-acetyl-glucosamine  (cytosol)
   Genes: wecA

84. UDP-N-acetyl-D-mannosaminuronic acid transferase, EC 2.4.1.180
   UDP-N-acetyl-D-mannosaminouronate + Undecaprenyl diphospho N-acetyl-glucosamine -> H+ + UDP + Undecaprenyl-diphospho-N-acetylglucosamine-N-acetylmannosaminuronate  (cytosol)
   Genes: wecG

85. DTDP-N-4-acetamido-4,6-dideoxy-D-galactose transferase, EC 2.4.1.325
   DTDP-4-acetamido-4,6-dideoxy-D-galactose + Undecaprenyl-diphospho-N-acetylglucosamine-N-acetylmannosaminuronate -> DTDP + H+ + Undecaprenyl-diphospho N-acetylglucosamine-N-acetylmannosaminuronate-N-acetamido-4,6-dideoxy-D-galactose  (cytosol)
   Genes: YPO_RS20395

86. UDP-N-acetylglucosamine 2-epimerase, EC 5.1.3.14
   UDP-N-acetyl-D-glucosamine <-> UDP-N-acetyl-D-mannosamine  (cytosol)
   Genes: wecB

87. UDP-N-acetyl-D-mannosamine oxidoreductase, EC 1.1.1.336
   H2O + 2 Nicotinamide adenine dinucleotide + UDP-N-acetyl-D-mannosamine -> 3 H+ + 2 Nicotinamide adenine dinucleotide - reduced + UDP-N-acetyl-D-mannosaminouronate  (cytosol)
   Genes: wecC

88. UDP-N-acetylglucosamine 1-carboxyvinyltransferase, EC 2.5.1.7
   Phosphoenolpyruvate + UDP-N-acetyl-D-glucosamine -> Phosphate + UDP-N-acetyl-3-O-(1-carboxyvinyl)-D-glucosamine  (cytosol)
   Genes: murA

89. UDP-N-acetylenolpyruvoylglucosamine reductase, EC 1.3.1.98
   H+ + Nicotinamide adenine dinucleotide phosphate - reduced + UDP-N-acetyl-3-O-(1-carboxyvinyl)-D-glucosamine -> Nicotinamide adenine dinucleotide phosphate + UDP-N-acetylmuramate  (cytosol)
   Genes: murB

90. UDP-N-acetylmuramoyl-L-alanine synthetase, EC 6.3.2.8
   L-Alanine + ATP + UDP-N-acetylmuramate -> ADP + H+ + Phosphate + UDP-N-acetylmuramoyl-L-alanine  (cytosol)
   Genes: murC

91. UDP-N-acetylmuramoyl-L-alanyl-D-glutamate synthetase, EC 6.3.2.9
   ATP + D-Glutamate + UDP-N-acetylmuramoyl-L-alanine -> ADP + H+ + Phosphate + UDP-N-acetylmuramoyl-L-alanyl-D-glutamate  (cytosol)
   Genes: murD

92. UDP-N-acetylmuramoyl-L-alanyl-D-glutamyl-meso-2,6-diaminopimelate synthetase, EC 6.3.2.13
   Meso-2,6-Diaminoheptanedioate + ATP + UDP-N-acetylmuramoyl-L-alanyl-D-glutamate -> ADP + H+ + Phosphate + UDP-N-acetylmuramoyl-L-alanyl-D-gamma-glutamyl-meso-2,6-diaminopimelate  (cytosol)
   Genes: murE

93. Glucose-1-phosphate thymidylyltransferase, EC 2.7.7.24
   DTTP + D-Glucose 1-phosphate + H+ -> DTDPglucose + Diphosphate  (cytosol)
   Genes: rfbA

94. DTDPglucose 4,6-dehydratase, EC 4.2.1.46
   DTDPglucose -> DTDP-4-dehydro-6-deoxy-D-glucose + H2O  (cytosol)
   Genes: rffG

95. Mannose-1-phosphate guanylyltransferase (GDP), EC 2.7.7.22
   GDP + H+ + D-Mannose 1-phosphate -> GDP-D-mannose + Phosphate  (cytosol)
   Genes: YPO_RS16455

96. Myo-inositol 1-phosphatase, EC 3.1.3.25
   H2O + 1D-myo-Inositol 1-phosphate -> Myo-Inositol + Phosphate  (cytosol)
   Genes: suhB

97. Undecaprenyl-diphosphatase
   H2O + Undecaprenyl diphosphate -> H+ + Phosphate + Undecaprenyl phosphate  (cytosol)
   Genes: ybjG or pgpB

98. Undecaprenyl-diphosphatase (periplasm)
   H2O + Undecaprenyl diphosphate -> H+ + Phosphate + Undecaprenyl phosphate  (periplasm)
   Genes: pgpB or ybjG

99. UDPglucose 6-dehydrogenase, EC 1.1.1.22
   H2O + 2 Nicotinamide adenine dinucleotide + UDPglucose -> 3 H+ + 2 Nicotinamide adenine dinucleotide - reduced + UDP-D-glucuronate  (cytosol)
   Genes: YPO_RS11870